Text mining of the figure suggests these Homo sapiens genes: MTOR, PDCD4, EIF4E

Caption: Pathways of EGF mediated protein synthesis and PDCD4 degradation. EGF stimulates the phosphorylation of the eIF4E inhibitor 4E-BP via activation of PI3K-Akt-mTOR pathway and thereby activating protein synthesis. On the other hand, mTOR-activated S6K1 phosphorylates PDCD4-protein. The phosphorylated protein is ubiquitinated by SCFβTRCP (βTRCP) ubiquitin (Ubi) ligase and degraded in proteasomes stimulating protein synthesis.
Paper: Control Mechanisms of the Tumor Suppressor PDCD4: Expression and Functions. Sachiko Matsuhashi, et al. Int J Mol Sci. 2019 May;20(9):2304. PMC6539695, F4
Pathway figure: Pathways of EGF mediated protein synthesis and PDCD4 degradation
